Pathway figure: The light-independent reactions of carbon fixation in the Calvin cycle share enzymes and reactions with the pentose phosphate pathway (PPP) and glycolysis
Paper: The return of metabolism: biochemistry and physiology of the pentose phosphate pathway. Anna Stincone, et al. Biol Rev Camb Philos Soc. 2015 Aug;90(3):927-963. PMC4470864, F2

Caption: The light-independent reactions of carbon fixation in the Calvin cycle share enzymes and reactions with the pentose phosphate pathway (PPP) and glycolysis. Abbreviations are defined in ; PGK, phosphoglycerate kinase; PRK, phosphoribulokinase, TK, transketolase; FBA, fructose-bisphosphate aldolase.
